Schematic of HER3 engagedment in heterodimerization and signaling
A critical role for HER3 in HER2-amplified and non-amplified breast cancers: function of a kinase-dead RTK. Nandini Dey, et al. Am J Transl Res. 2015;7(4):733-750. PMC4455348, F1

A schematic of HER3 engagedment in heterodimerization and signaling. General features of HER2:HER3 signaling. HER2 fails to bind any known HER-family ligands and HER3 has impaired catalytic activity. Following ligand engagement, HER3 engages and allosterically activates its kinase partner, in this case HER2. Phosphorylation of its C-terminal tail leads to recruitment of adapter proteins leading to activation of PI3K and RAS pathways. Activation of PI3K leads to phosphorylation of membrane phosphoinositides producing PIP3, which in turn docks the PH domain-containing proteins PDK1 and AKT. Membrane-bound AKT is phosphorylated and activated by PDK1 and mTOR. Activated AKT proceeds to phosphorylate a plethora of cellular substrates involved in diverse biological processes. HER3 ligand neuregulin (NRG) initiates HER2-HER3 dimerization which also leads to activate epithelial-mesenchymal transition (EMT) via phosphorylation of AKT-HSF1 (heat shock factor1)-SLUG (known EMT-regulator) signaling pathway (please see the text for details).

Candidate Homo sapiens genes, from OCR of the figure and alias matching: GRB2, HSF1, GSK3B, MTOR, BAD
